# References for The Unconventional Endocytosis (UncEndo) Family (TC 9.C.17)

Renard, H.F. and E. Boucrot. (2021). Unconventional endocytic mechanisms. Curr. Opin. Cell Biol. 71: 120-129.